A drug group

Class
* Transporter substrate

The drug group described above: SLC22A8 substrate
KEGG drug group DG02860

Members
* D00318  Famotidine (JP19/USP/INN)  <JP/US>
* D10593  Roxadustat (JAN/USAN/INN)  <JP>
* Furosemide
* D00331  Furosemide (JP19/USP/INN)  <JP/US>
* D07999  Sodium furosemide
* D08001  Furosemide diolamine
* D00247  Bumetanide (JP19/USP/INN)  <US>
* Aciclovir
* D00222  Acyclovir (USP); Aciclovir (JP19/INN)  <JP/US>
* D02764  Acyclovir sodium (USAN)  <US>
* D01053  Penicillin G potassium (USP); Benzylpenicillin potassium (JP19)  <JP/US>
* D02336  Benzylpenicillin (INN)
* D05408  Penicillin G sodium (USP)  <US>
* D00923  Ceftizoxime sodium (JP19/USP)  <JP>
* D07658  Ceftizoxime (INN)
* D00413  Zidovudine (JP19/USP/INN)  <JP/US>
* D01199  Emtricitabine (JAN/USAN/INN)  <US>
* D10308  Baricitinib (JAN/USAN/INN)  <JP/US>
